3,6-dichloropyridine-2,5-diol,FADH2:oxygen oxidoreductase (dechlorinating)
KEGG reaction R12618

Equation
3,6-Dichloropyridine-2,5-diol + FADH2 + Oxygen <=> 6-Chloro-3-hydroxypyridine-2,5-dione + Cl- + FAD + H2O

Compounds
H2O (C00001, H2O)
Oxygen (C00007, O2)
FAD (C00016, C27H33N9O15P2)
Cl- (C00698, Cl)
FADH2 (C01352, C27H35N9O15P2)
6-Chloro-3-hydroxypyridine-2,5-dione (C22284, C5H2ClNO3)
3,6-Dichloropyridine-2,5-diol (C22285, C5H3Cl2NO2)

Enzymes
3,5,6-trichloropyridin-2-ol monooxygenase (EC 1.14.14.172)
